MNXR165133: reaction in the MetaNetX namespace

Reaction: NADH + H(+) + O2 + 5-hydroxypicolinic acid = CO2 + 2,5-dihydroxypyridine + NAD(+) + H2O
Mass and charge balanced.
Compounds:
- NADH (MNXM10; chebi:57945), C21H27N7O14P2, charge -2, SMILES NC(=O)C1=CN([C@@H]2O[C@H](COP(=O)([O-])OP(=O)([O-])OC[C@H]3O[C@@H](N4C=NC5=C4N=CN=C5N)[C@H](O)[C@@H]3O)[C@@H](O)[C@H]2O)C=CC1
- H(+) (MNXM1; mnx:PROTON), H, charge 1, SMILES [H+]
- O2 (MNXM735438; chebi:15379), O2, charge 0, SMILES O=O
- 5-hydroxypicolinic acid (MNXM819548; chebi:233889), C6H5NO3, charge 0, SMILES O=C(O)C1=NC=C(O)C=C1
- CO2 (MNXM13; chebi:16526), CO2, charge 0, SMILES O=C=O
- 2,5-dihydroxypyridine (MNXM888; chebi:16364), C5H5NO2, charge 0, SMILES OC1=CC=C(O)N=C1
- NAD(+) (MNXM8; chebi:57540), C21H26N7O14P2, charge -1, SMILES NC(=O)C1=CC=C[N+]([C@@H]2O[C@H](COP(=O)([O-])OP(=O)([O-])OC[C@H]3O[C@@H](N4C=NC5=C4N=CN=C5N)[C@H](O)[C@@H]3O)[C@@H](O)[C@H]2O)=C1
- H2O (WATER; mnx:WATER), H2O, charge 0, SMILES [H]O[H]
EC numbers: 4.1.1

The same reaction in each source database:
- MetaCyc RXN-20893: 5-hydroxypicolinate + dioxygen + NADH + 2 H+ => 2,5-dihydroxypyridine + CO2 + NAD+ + H2O
